Compound: Kakuol
KEGG compound C16982
Also called: Kakoul

[Properties]
Formula: C10H10O4
Exact mass: 194.0579
Mol weight: 194.18

[Cross-references]
CAS: 18607-90-4
PubChem: 96023468
ChEBI: 80841
J-GLOBAL: J391.785A
